Pathway figure: Contribution of Antimicrobial Peptides to Immune Cell Function: A Review of Recent Advances
Paper: The Contribution of Antimicrobial Peptides to Immune Cell Function: A Review of Recent Advances. Hanxiao Li, et al. Pharmaceutics. 2023 Sep;15(9):2278. PMC10535326, F1

Caption: The regulatory mechanism of AMPs on macrophages (Drew in Figdraw.). AMPs inhibit apoptosis of macrophages, and enhance proliferation and phagocytosis of macrophages. AMPs inhibit LPS-induced inflammatory responses through P2X7R receptors or TLR2/4 receptors. AMPs inhibit Akt-p38 phosphorylation and NF-κB activation in different pathways induced by LPS through different receptors. Moreover, AMPs enter macrophages directly to block IKK phosphorylation, inhibit NF-κB pathway activation and production of the inflammatory factors.
